A mathematical model

Compartments: Alv; lung ; SkinSc; SkinTrans (size 1); SkinVe; skin ; venous blood ; arterial blood ; gut ; liver ; adipose tissue ; kidney ; filtrate ; rest-of-body ; storage compartment of urine (size 1) ; urine (size 1) ; Menstruation (size 1); Faeces (size 1)

Species
- Aalv [Alv]: initial 0
- quantity in lung: symbol Alung; in lung; initial 0
- Asc [SkinSc]: initial 0
- Atrans [SkinTrans]: initial 0
- Ave [SkinVe]: initial 0
- quantity in skin: symbol ASk; in skin; initial 0
- quantity in venous blood plasma: symbol AVen_Plas; in venous blood; initial 0
- quantity in arterial blood plasma: symbol AArt_Plas; in arterial blood; initial 0
- quantity in gut: symbol AGut; in gut; initial 0
- quantity in liver: symbol ALiv; in liver; initial 0
- quantity in fat: symbol AFat; in adipose tissue; initial 0
- quantity in kidney: symbol AKid; in kidney; initial 0
- quantity in filtrate: symbol AFil; in filtrate; initial 0
- quantity in delay: symbol ADelay; in storage compartment of urine; initial 0
- quantity in urine: symbol AUrine; in urine; initial 0
- quantity in rest-of-body: symbol ARest; in rest-of-body; initial 0
- AMenstruation [Menstruation]: initial 0
- AFaeces [Faeces]: initial 0

Reactions
1. _J0: Aalv [Alv] <=> quantity in lung
   rate = Qp * Pab * Aalv / Alv
2. _J1: quantity in lung <=> quantity in arterial blood plasma
   rate = QCP * Free * Alung / Lung
3. _J2: Asc [SkinSc] <=> Atrans [SkinTrans]
   rate = 2 * CLsc * Asc / Vsc
4. _J3: Atrans [SkinTrans] <=> Ave [SkinVe]
   modifier: Asc [SkinSc] (raises the rate)
   rate = 2 * CLsc * Asc / Vsc - 2 * CLve * Atrans / Vsc / Kscve + 2 * CLve * Ave / Vve
5. _J4: Ave [SkinVe] <=> quantity in skin
   modifier: Atrans [SkinTrans]
   rate = 2 * CLve * Atrans / Vsc / Kscve - 2 * CLve * Ave / Vve - CLcell * Ave / Vve / Kver
6. _J5: quantity in skin <=> quantity in venous blood plasma
   modifier: Ave [SkinVe]
   rate = CLcell * Ave / Vve / Kver + QSk * FreeSk * ASk / Skin
7. _J6: quantity in arterial blood plasma <=> quantity in gut
   rate = QG * Free * AArt_Plas / Art_Plas
8. _J7: quantity in arterial blood plasma <=> quantity in liver
   rate = QL * Free * AArt_Plas / Art_Plas
9. _J8: quantity in arterial blood plasma <=> quantity in fat
   rate = QF * Free * AArt_Plas / Art_Plas
10. _J9: quantity in arterial blood plasma <=> quantity in kidney
   rate = QK * Free * AArt_Plas / Art_Plas
11. _J10: quantity in arterial blood plasma <=> quantity in filtrate
   rate = Qfil * Free * AArt_Plas / Art_Plas
12. _J11: quantity in arterial blood plasma <=> quantity in rest-of-body
   rate = QR * Free * AArt_Plas / Art_Plas
13. _J12: quantity in arterial blood plasma <=> AMenstruation [Menstruation]
   rate = CLmenstruation * Free * AArt_Plas / Art_Plas
14. _J13: quantity in arterial blood plasma <=> AFaeces [Faeces]
   rate = CLfaeces * Free * AArt_Plas / Art_Plas
15. _J14: quantity in gut <=> quantity in liver
   rate = QG * FreeG * AGut / Gut
16. _J15: quantity in filtrate <=> quantity in kidney
   rate = Tm * AFil / Fil / (Kt + AFil / Fil)
17. _J16: quantity in filtrate <=> quantity in delay
   rate = Qfil * AFil / Fil
18. _J17: quantity in delay <=> quantity in urine
   rate = kurine * ADelay
19. _J18: quantity in liver <=> quantity in venous blood plasma
   rate = (QL + QG) * FreeL * ALiv / Liv
20. _J19: quantity in fat <=> quantity in venous blood plasma
   rate = QF * FreeF * AFat / Fat
21. _J20: quantity in kidney <=> quantity in venous blood plasma
   rate = QK * FreeK * AKid / Kid
22. _J21: quantity in rest-of-body <=> quantity in venous blood plasma
   rate = QR * FreeR * ARest / Rest

Rules and equations
- Alv = 0.03 * BW
- Lung = VLun
- SkinSc = Vsc
- SkinTrans = 1
- SkinVe = Vve
- Skin = VSk
- Ven_Plas = VvenC * VPlasC * BW
- Art_Plas = VartC * VPlasC * BW
- Gut = VInt
- Liv = VL
- Fat = VAdi
- Kid = VK
- Fil = VK * 0.1
- Rest = FBW * BW - VLun - VK - VInt - VL - VSk - VAdi - VK * 0.1 - VPlasC * BW
- d(Age)/dt = 1 / 365
- deltaBW = BWRef / f_BW(AgeRef, BWBirth)
- BW = deltaBW * f_BW(Age, BWBirth)
- mB = {(3.33 * BSA - 0.81) * SDB if Sex = 0; otherwise (2.66 * BSA - 0.46) * SDB}
- BSA = 0.007184 * BW^0.425 * (100 * Height)^0.725
- BMI = BW / Height^2
- EDV = 43.13 + 12.96 * mB
- EF = 0.65 - 0.0018 * BMI
- mAdi_male_0_1 = (0.9084 + 0.706 * BW + 5.3 * Height - 3.057 * 0.365 * Age) / 100 * BW
- mAdi_female_0_1 = (0.9084 + 0.706 * BW + 5.3 * Height + 0.3585 - 3.057 * 0.365 * Age) / 100 * BW
- mAdi_male_4_15 = (1.51 * BMI - 0.7 * Age - 3.6 + 1.4) / 100 * BW
- mAdi_female_4_15 = (1.51 * BMI - 0.7 * Age + 1.4) / 100 * BW
- mAdi_male_18_99 = (1.2 * BMI + 0.23 * Age - 10.8 - 5.4) / 100 * BW
- mAdi_female_18_99 = (1.2 * BMI + 0.23 * Age - 5.4) / 100 * BW
- mAdi_0_1 = {mAdi_male_0_1 if Sex = 0; otherwise mAdi_female_0_1}
- mAdi_4_15 = {mAdi_male_4_15 if Sex = 0; otherwise mAdi_female_4_15}
- mAdi_18_99 = {mAdi_male_18_99 if Sex = 0; otherwise mAdi_female_18_99}
- mAdi = {mAdi_0_1 * SDAdi if Age < 1; otherwise {mAdi_4_15 * SDAdi if Age < 15; otherwise {mAdi_18_99 * SDAdi if Age < 99; otherwise mAdi_18_99 * SDAdi}}}
- mLun = exp(2.1 * ln(Height) - 2.092) * SDLun
- mK = exp(1.93 * ln(Height) - 2.306) * SDK
- mInt = exp(2.47 * ln(Height) - 1.351) * SDInt
- mL = exp(1.98 * ln(Height) - 0.6786) * SDL
- mSk = exp(1.64 * BSA - 1.93) * SDSk
- VLun = mLun / rhoLun
- VK = mK / rhoK
- VInt = mInt / rhoInt
- VL = mL / rhoL
- VSk = mSk / rhoSk
- VB = mB / rhoB
- VAdi = mAdi / rhoAdi
- Tm = Tmc * BW^0.75
- FreeL = Free / PL
- FreeF = Free / PF
- FreeK = Free / PK
- FreeSk = Free / PSk
- FreeR = Free / PR
- FreeG = Free / PG
- FreeLun = Free / PLun
- QC = HR * EDV * EF / 1000 * 60 * 24
- QCP = QC * (1 - Htc)
- QL = (25.53 + 1.3 * Sex) / 100 * QCP
- QF = exp(2.5 - 0.043 * BMI + 0.033 * mAdi) / 100 * QCP
- QK = (20.57 - 1.76 * Sex) / 100 * QCP
- Qfil = QfilC * QK
- QG = (18.52 + 3.04 * Sex - (0.2 + 0.06 * Sex) * BMI + (0.0009 + 0.0004 * Sex) * BMI^2) / 100 * QCP
- QSk = (5.68 - 0.034 * BMI) / 100 * QCP
- QR = QCP - QL - QF - QK - QG - QSk
- Qp = ((1400 - 190) * Age^2.5 / (Age^2.5 + 50) + 190) * 24
- Pab = 1 / 10^(6.96 - 1.04 * log10(VP) - 0.533 * logP - 0.00495 * MW)
- Kscve = (1 - ffatve + ffatve * 10^logP) / (1 - ffatsc + ffatsc * 10^logP)
- Kver = (1 - ffatbl + ffatbl * 10^logP) / (1 - ffatepi + ffatepi * 10^logP)
- SkinArea = fss * BSA
- Vsc = SkinArea * hsc / 1000
- Vve = SkinArea * hve / 1000
- CLcell = 24 * Kpcell * fss * BSA / 1000
- CLsc = 24 * Kpsc * fss * BSA / 1000
- CLve = 24 * Kpve * fss * BSA / 1000
- CLmenstruation = {MFV * 0.5 * (1 - Htc) + MFV * 0.5 if Sex = 1 and Age >= age_start_menstruation and Age <= age_stop_menstruation; otherwise 0}
- CLfaeces = CLfaecesc * BW
- kurine = kurinec * BW^(-0.25)

Functions
- f_BW(age, BW_birth) = BW_birth + 4.47 * age - 0.093 * age^2 + 0.00061 * age^3

Parameters
AgeRef (current age of reference indvididual in simulation) = 0 31557600*second; Age (age during simulation) = 0 31557600*second; Sex = 1; BWRef (body weight of reference indvididual in simulation) = 3.68 10^3 gram; BWBirth (population nominal body weight at birth) = 3.68 10^3 gram; Height = 1.76; SDB = 1; SDAdi = 1; HR = 72; SDLun = 1; SDK = 1; SDInt = 1
SDL = 1; SDSk = 1; rhoLun = 1.048; rhoK = 1.05; rhoInt = 1.042; rhoL = 1.0505; rhoSk = 1.5; rhoB = 1.06; rhoAdi = 0.916; FBW (Fraction of the BW covered by the sum of the compartments) = 0.84 litre 10^3 gram^-1; VPlasC (fraction plasma volume) = 0.0428 litre 10^3 gram^-1; VartC (fraction arterial plasma volume) = 0.39 dimensionless
VvenC (fraction venous plasma volume) = 0.61 dimensionless; Htc (hematocrit) = 0.44 dimensionless; QfilC (fraction of kidney plasma flow to filtrate) = 0.2 dimensionless; SkinThickness (skin thickness) = 0.1 10^-2 metre; FSkinExposed (fraction of skin exposed) = 0.05 dimensionless; fss = 0.6; hsc = 0.001; hve = 0.0001; Kpcell = 0.01; ffatsc = 0.02; ffatve = 0.02; ffatepi = 0.05
ffatbl = 0.01; Kpsc = 0.01; Kpve = 0.001; MW (molar weight) = 414.07 gram mole^-1; logP = 4.81 dimensionless; VP (vapor pressure) = 2.34 10^3 gram metre^-1 second^-2; Tmc (maximum resorption rate) = 144000 10^-6 gram 86400*second^-1 10^3 gram^-0.75; Kt (resorption affinity) = 55 10^-6 gram litre^-1; Free (free fraction in plasma) = 0.02 dimensionless; PL (partition coefficient liver/plasma) = 2.2 dimensionless; PF (partition coefficient fat/plasma) = 0.04 dimensionless; PK (partition coefficient kidney/plasma) = 1.05 dimensionless
PSk (partition coefficient skin/plasma) = 0.1 dimensionless; PR (partition coefficient rest-of-body/plasma) = 0.12 dimensionless; PG (partition coefficient gut/plasma) = 0.05 dimensionless; PLun (partition coefficient lung/plasma) = 1.27 dimensionless; PT = 1; Ratio = 0.5; MFV = 0.5; age_start_menstruation = 12; age_stop_menstruation = 50; CLfaecesc = 0.1; kurinec (urinary elimination rate constant) = 0.0072 86400*second^-1 10^3 gram^0.25

This is PBK_PFAS_Recetox_2026 (SBML model, repository DariaSapunova/uncertainty_pfas_pbpk_sbml).